Pathway figure: ROCK and Rho.
Paper: ROCK and Rho. David W.H. Riches, et al. Am J Pathol. 2015 Apr;185(4):909-912. PMC4380839, F1
Candidate Homo sapiens genes, from OCR of the figure and alias matching: LPA, XIAP, SRF

Caption: Fibroblast–myofibroblast differentiation is initiated by environmental factors, such as transforming growth factor (TGF)-β, lysophosphatidic acid (LPA), and mechanotransduction, and is mediated via the Rho-ROCK–myocardin-related transcription factor (MRTF) signaling pathway. These initial signaling events result in the polymerization of G-actin to F-actin and the formation of contractile fibers, a characteristic of myofibroblasts. Polymerization of F-actin frees the transcription factor MRTF, normally sequestered in the cytoplasm by association with G-actin, to translocate to the nucleus, initiating transcription of several profibrotic and antiapoptotic genes. CCG-203971 exerts its antifibrotic effect by inhibiting MRTF nuclear translocation, thereby preventing the up-regulation of gene expression. α-SMA, α smooth muscle actin; Bcl-2, B cell lymphoma 2; FN, fibronectin; PAI-1, plasminogen activator inhibitor-1; SRF, serum response factor; XIAP, X-linked inhibitor of apotosis.
